Organism: Pisum sativum (Garden pea) (Lathyrus oleraceus)

Sub-pathway: S-adenosyl-L-methionine from L-methionine
Step 1 of 1: S-adenosylmethionine synthase 1, gene SAMS1, UniProt P49612, EC 2.5.1.6
  L-methionine + ATP + H2O = S-adenosyl-L-methionine + phosphate + diphosphate [RHEA:21080]
  Cofactors: Mn(2+), Mg(2+), Co(2+), K(+)
  Location: Cytoplasm
  Evidence for the pathway: by similarity
Step 1 of 1: S-adenosylmethionine synthase 2, gene SAMS2, UniProt P49613, EC 2.5.1.6
  L-methionine + ATP + H2O = S-adenosyl-L-methionine + phosphate + diphosphate [RHEA:21080]
  Cofactors: Mn(2+), Mg(2+), Co(2+), K(+)
  Location: Cytoplasm
  Evidence for the pathway: by similarity

Pathway: S-adenosyl-L-methionine biosynthesis (amino-acid biosynthesis) in Pisum sativum (Garden pea) (Lathyrus oleraceus).
